citrate lyase activation

Organisms with evidence: Enterobacter aerogenes, Escherichia coli K-12 substr. MG1655, Klebsiella pneumoniae, Rubrivivax gelatinosus
Source: MetaCyc

Reactions in order:
1. 3'-dephospho-CoA + ATP => 2'-(5''-triphospho-α-D-ribosyl)-3'-dephospho-CoA + adenine (EC 2.4.2.52; 2.7.8.25-RXN)
   enzyme: triphosphoribosyl-dephospho-CoA synthase [Escherichia coli], encoded by citG (b0613); located in cytosol
   enzyme: 2-(5''-triphosphoribosyl)-3'-dephosphocoenzyme-A synthase [Klebsiella pneumoniae], encoded by mdcB (P71422)
2. 2'-(5''-triphospho-α-D-ribosyl)-3'-dephospho-CoA + an apo [citrate-lyase acyl-carrier protein] => a holo [citrate lyase acyl-carrier protein] + diphosphate (EC 2.7.7.61; 2.7.7.61-RXN)
   enzyme: apo-citrate lyase phosphoribosyl-dephospho-CoA transferase [Escherichia coli], encoded by citX (b0614); located in cytosol
3. a holo [citrate lyase acyl-carrier protein] + S-acetyl phosphopantetheine => an acetyl-holo [citrate lyase acyl-carrier protein] + 4'-phosphopantetheine (EC 2.3.1.49; 2.3.1.49-RXN)
   enzyme: deacetyl-[citrate-(pro-3S)-lyase] S-acetyltransferase, gene not recorded
4. an acetyl-holo [citrate lyase acyl-carrier protein] + H2O => a holo [citrate lyase acyl-carrier protein] + acetate + H+ (EC 3.1.2.16; CITRATE-PRO-3S-LYASE-THIOLESTERASE-RXN)
   enzyme: citrate lyase deacetylase, gene not recorded (protein citrate lyase deacetylase subunit); inhibited by L-glutamate
   follows step 5
5. a holo [citrate lyase acyl-carrier protein] + acetate + ATP => an acetyl-holo [citrate lyase acyl-carrier protein] + diphosphate + AMP (EC 6.2.1.22; CITC-RXN)
   enzyme: [citrate [pro-3S]-lyase] ligase [Klebsiella pneumoniae], encoded by citC (P45410)
   follows step 2

Genes (4): citG, mdcB, citX, citC

Identifier: P2-PWY
Pathway class: Carrier Biosynthesis
Linked pathways: an acetyl-holo [citrate lyase acyl-carrier protein] -> citrate degradation; 3'-dephospho-CoA -> coenzyme A biosynthesis I (bacteria)
Expected taxonomic range: Bacteria
References: PMID 7460909, 6354265, 4365579, 11042274, 10924139, 11948157, 4741546

Summary:
Citrate lyase is an anaerobic enzyme that catalyzes the cleavage of citrate to acetate and oxaloacetate [PMID 6354265] (see citrate degradation). Because the citrate molecule is very stable, it has to be activated by forming a thioester bond with the enzyme before cleavage can take place.

The enzyme is a complex of three subunits (in a 6:6:6 configuration), one of them a dedicated acyl carrier protein (acp). The acp protein is synthesized in an apo form, and is converted to its holo form by the covalent binding of the prosthetic group 2'-(5''-phosphoribosyl)-3'-dephospho-CoA to a serine residue. This prosthetic group is very unusual and the only other enzyme known to use it is malonate decarboxylase.

The synthesis and attachment of the prosthetic group are catalyzed by two different enzymes. The first step, catalyzed by EC 2.4.2.52, triphosphoribosyl-dephospho-CoA synthase is the formation of an unusual α-1,2-glycosidic linkage between ATP and dephospho-CoA, forming the prosthetic group and releaing adenine [PMID 10924139]. In the second step, catalyzed by EC 2.7.7.61, citrate lyase holo-[acyl-carrier protein] synthase, the group is transferred to the apo-[acp] protein, generating the holo-[acp] form [PMID 11948157].

The holo form is still not active - in order to be fully active, the prosthetic group needs to be acetylated. The most common enzyme performing the acetylation is EC 6.2.1.22, [citrate (pro-3S)-lyase] ligase, which uses acetate as the donor [PMID 4365579]. A different enzyme, EC 2.3.1.49, deacetyl-[citrate-(pro-3S)-lyase] S-acetyltransferase, that uses S-acetyl phosphopantetheine as the acetyl donor, has been characterized from the bacterium Enterobacter aerogenes [PMID 4741546].

Another enzyme that modulates the activity of citrate lyase has been reported in the bacterium Rubrivivax gelatinosus. That enzyme, EC 3.1.2.16, citrate-lyase deacetylase, converts the active acetyl form back into the inactive thiol form by removal of its acetyl groups [PMID 7460909].
